Curated chemical-gene interactions, Comparative Toxicogenomics Database
Organism: Pleuronectes platessa

The compound results in increased expression of mRNA:
- UBQLN3, VTG1, VTG2, VTG3, ZP1, ZP2, ZP3 (PMID 15288540)

Compound: Ethinyl Estradiol (MeSH D004997)
